Rtel1 (MGI:MGI:2139369)
Organism: Mus musculus
Type: Gene Ontology causal activity model

Annotated activities:
- Rtel1 acts causally upstream of or within telomere maintenance [mutant phenotype: PMID 15210109]
Other statements:
- Rtel1 (located in nucleus) [direct assay: PMID 15210109]